ASS1 (argininosuccinate synthase 1)
Signalling relations curated in SPIKE. Organism: Homo sapiens.

- Upstream: MYC activates (+) ASS1 by transcription regulation. MYC putative target genes [Zeller 2006, PMID 17093053]
- Interacts with: YWHAZ [PMID 15161933]; KPNA6 (IP) [PMID 16713569]; AKTIP (IP) [PMID 16169070]; ARAF (IP) [PMID 12620389, 16189514]; ASCC2 (IP) [PMID 16169070]; ASS1 (Y2H) [PMID 16189514]; ASS1 (Y2H) [PMID 16189514]; KPNA5 (IP) [PMID 16713569]; CDR2 (Y2H) [PMID 17145710]